Caption: Glucose-stimulated insulin secretion. Glucose is taken up by β-cells via the GLUT1 (human) or GLUT2 (rodent) transporter and undergoes metabolism via mitochondrial oxidation, leading to the generation of ATP. When the ATP/ADP ratio increases, the KATP channel closes, and membrane depolarization ensues. Subsequently, voltage-gated calcium channels open, and Ca2+ enters to drive insulin granule exocytosis. Meanwhile, in the mitochondria, converion of Succinyl-CoA in the tricarboxylic acid cycle by Succinyl-CoA synthetase causes the formation of mitochondrial GTP. In addition, in the soluble compartment, GTP can be formed from a salvage pathway using hypoxanthine as a substrate. The enzyme hypoxanthine-guanine phosphoribosyltransferase (HGPRT) catalyzes the conversion of hypoxanthine to inosine monophosphate (IMP) and guanine to guanosine monophosphate to GTP. GTP can be also formed by an alternate de novo synthesis pathway, using phosphoribosyl pyrophosphate (PRPP), by the enzyme phosphoribosylglycinamide formyltransferase (ADE8), which then increases the GTP/GDP ratio. This causes differential regulation of GTPases and enhances insulin release.
Paper: Emerging Roles of Small GTPases in Islet β-Cell Function. Rajakrishnan Veluthakal, et al. Cells. 2021 Jun;10(6):1503. PMC8232272, F1
Pathway figure: Emerging Roles of Small GTPases in Islet Beta-Cell Function
